Ebag9 (MGI:MGI:1859920)
GO-CAM causal activity model. Organism: Mus musculus.

Activities in causal order:
1. activity of Ebag9 [PMID 35482418]
   is causally upstream of or within granzyme A production [PMID 35482418]
2. activity of Ebag9 [PMID 35482418]
   is causally upstream of or within T cell mediated cytotoxicity [PMID 35482418]
3. activity of Ebag9 [PMID 35482418]
   is causally upstream of or within step 4 (adaptive immune memory response involving T cells and B cells) [PMID 35482418]
4. adaptive immune memory response involving T cells and B cells
   occurs in: CD8-positive, alpha-beta T cell [PMID 35482418]
Other statements:
- Ebag9 (located in Golgi apparatus) [PMID 35353806]

Gene products: Ebag9